Caption: Summary of human cellular metabolism. In green steps from the glycolysis pathway, in yellow the PPP, in dark blue nucleic acid biosynthesis, in orange the TCA, in purple fatty acid oxidation and lipogenesis, in light blue amino acid metabolism. Ala, Alanine; Asn, Asparagine; Asp, Aspartate; Cys, Cysteine; Gln, Glutamine; Glu, Glutamate; Gly, Glycine; His, Histidine; Ile, Isoleucine; Leu, Leucine; Lys, Lysine; Met, Methionine; OXPHOS, Oxidative phosphorylation; PEP, Phosphoenol pyruvate; Phe, Phenylalanine; PPP, Pentose phosphate pathway; Pro, Proline; Ser, Serine; TCA, Tricarboxylic acid cycle Thr, Threonine; Trp, Tryptophan; Tyr, Tyrosine; Val, Valine. Created with BioRender.com.
Paper: The Importance of Metabolism for Immune Homeostasis in Allergic Diseases. Juan Rodriguez-Coira, et al. Front Immunol. 2021;12:692004. PMC8355700, F2
Pathway figure: Importance of Metabolism for Immune Homeostasis in Allergic Diseases
